MNXR205138: reaction in the MetaNetX namespace

Reaction: lysophosphatidylcholine + cholesterol ester = Phosphatidylcholine + cholesterol
Not balanced or not checked.
Compounds:
- lysophosphatidylcholine (MNXM1564021; vmhM:lpchol_hs), C9H20NO7P*, charge 1, SMILES [*]C(=O)OC[C@@H](O)COP(=O)(O)OCC[N+](C)(C)C
- cholesterol ester (MNXM1564118; vmhM:xolest2_hs), C28H45O2*, charge 0, SMILES [*]C(=O)O[C@H]1CC[C@@]2(C)C(=CC[C@H]3[C@@H]4CC[C@H]([C@H](C)CCCC(C)C)[C@@]4(C)CC[C@@H]32)C1
- Phosphatidylcholine (MNXM1564056; vmhM:pchol_hs), C10H18NO8P*2, charge 0, SMILES [*]C(=O)OCC(COP(=O)([O-])OCC[N+](C)(C)C)OC([*])=O
- cholesterol (MNXM726122; chebi:16113), C27H46O, charge 0, SMILES CC(C)CCC[C@@H](C)[C@H]1CC[C@H]2[C@@H]3CC=C4C[C@@H](O)CC[C@]4(C)[C@H]3CC[C@]12C

The same reaction in each source database:
- VMH HMR_0634: Phosphatidylcholine + cholesterol => lysophosphatidylcholine + cholesterol ester
- VMH LCAT1e: cholesterol + Phosphatidylcholine => lysophosphatidylcholine + cholesterol ester
